Reaction: H2O + 2,3-Dimethoxy-5-methyl-1,4-benzoquinone + Isopentenyladenine riboside monophosphate <-> AMP + Reduced acceptor + 3-Methylbut-2-enal (SABIO-RK)
MetaNetX Reaction: MNXR132850

Zea mays: cytokinin dehydrogenase (EC 1.5.99.12), CKX1 (Q9T0N8). Source: Catalytic reaction of cytokinin dehydrogenase: preference fro quinones as electron acceptors (PMID 14965342).
  - H2O + 2,3-Dimethoxy-5-methyl-1,4-benzoquinone + Isopentenyladenine riboside monophosphate => 3-Methylbut-2-enal + Reduced acceptor + AMP; rate law Ternary Complex Mechanism; recombinant; pH 6.5, 37 °C; kcat 0.5 s^-1, concentration(Isopentenyladenine riboside monophosphate) 0.00015 M, concentration(unknown compound) 4.5e-09 to 7.3e-07 M, concentration(2,3-Dimethoxy-5-methyl-1,4-benzoquinone) 0.0005 M